Pathway figure: Proposed biosynthetic pathway for the production of lomaiviticin A
Paper: PMC4101813
